Acetylcysteine (part 9 of 10)
Rattus norvegicus, Comparative Toxicogenomics Database, MeSH D000111

- Acetylcysteine inhibits the reaction [[Dimethoate results in increased lipid oxidation] which results in increased abundance of Malondialdehyde], in Testis (PMID 26769589)
- Acetylcysteine inhibits the reaction [Fenitrothion results in increased lipid oxidation], in Serum (PMID 31173782)
- Acetylcysteine inhibits the reaction [Fenitrothion results in increased lipid oxidation], in Brain (PMID 30639957)
- Acetylcysteine inhibits the reaction [Fenitrothion results in increased lipid oxidation], in Liver (PMID 30639957)
- Acetylcysteine inhibits the reaction [Fenitrothion results in increased lipid oxidation], in Kidney (PMID 30639957)
- Acetylcysteine inhibits the reaction [[Fenitrothion results in increased lipid oxidation] which results in increased abundance of Malondialdehyde], in Serum (PMID 31173782)
- Acetylcysteine inhibits the reaction [[Fenitrothion results in increased lipid oxidation] which results in increased abundance of Thiobarbituric Acid Reactive Substances], in Brain (PMID 30639957)
- Acetylcysteine inhibits the reaction [[Fenitrothion results in increased lipid oxidation] which results in increased abundance of Thiobarbituric Acid Reactive Substances], in Liver (PMID 30639957)
- Acetylcysteine inhibits the reaction [[Fenitrothion results in increased lipid oxidation] which results in increased abundance of Thiobarbituric Acid Reactive Substances], in Kidney (PMID 30639957)
- Acetylcysteine inhibits the reaction [nonylphenol results in increased lipid oxidation], in Serum (PMID 27832966)
- Acetylcysteine inhibits the reaction [[nonylphenol results in increased lipid oxidation] which results in increased abundance of Malondialdehyde], in Serum (PMID 27832966)
- Acetylcysteine inhibits the reaction [tributyltin results in increased lipid oxidation], in Cerebral Cortex (PMID 26079211)
- Acetylcysteine results in decreased lipid oxidation, in Serum (PMID 23183129)
- [Acetylcysteine results in decreased lipid oxidation] which results in decreased abundance of Thiobarbituric Acid Reactive Substances, in Serum (PMID 23183129)
- Acetylcysteine inhibits the reaction [Mechlorethamine results in increased macrophage activation], in Lung (PMID 38513841)
- Acetylcysteine inhibits the reaction [[Mechlorethamine results in increased macrophage activation] which results in increased expression of IL6 mRNA], in Lung (PMID 38513841)
- Acetylcysteine inhibits the reaction [[Mechlorethamine results in increased macrophage activation] which results in increased expression of NOS2 mRNA], in Lung (PMID 38513841)
- Acetylcysteine inhibits the reaction [[Mechlorethamine results in increased macrophage activation] which results in increased expression of PTGS2 mRNA], in Lung (PMID 38513841)
- Acetylcysteine inhibits the reaction [bornyl caffeate results in increased MAP kinase activity], in PC12 Cells (PMID 24907532)
- Acetylcysteine inhibits the reaction [[gold tetrachloride, acid results in increased abundance of Gold] which results in increased mast cell degranulation], in Basophils, Cell Line, Tumor (PMID 21376117)
- Acetylcysteine inhibits the reaction [Dimethylnitrosamine results in increased membrane lipid catabolic process], in Liver (PMID 21114986)
- Acetylcysteine inhibits the reaction [Doxorubicin results in increased membrane lipid catabolic process], in Microsomes, Liver (PMID 3194911)
- Acetylcysteine inhibits the reaction [Doxorubicin results in increased membrane lipid catabolic process], in Heart (PMID 3194911)
- Acetylcysteine inhibits the reaction [Doxorubicin results in increased membrane lipid catabolic process], in Liver (PMID 21104935)
- Acetylcysteine inhibits the reaction [Gentamicins results in increased membrane lipid catabolic process], in Kidney (PMID 11470263)
- Acetylcysteine inhibits the reaction [Nicotine results in increased membrane lipid catabolic process], in Lung (PMID 18068289)
- Acetylcysteine inhibits the reaction [Nicotine results in increased membrane lipid catabolic process], in Liver (PMID 18068289)
- Acetylcysteine inhibits the reaction [Nicotine results in increased membrane lipid catabolic process], in Blood (PMID 18068289)
- Acetylcysteine inhibits the reaction [Oxalates results in increased membrane lipid catabolic process], in Kidney (PMID 18423961)
- Acetylcysteine inhibits the reaction [Streptozocin results in increased membrane lipid catabolic process], in Sciatic Nerve (PMID 19840221)
- Acetylcysteine inhibits the reaction [3,5-dichloroaniline results in decreased membrane organization], in Kidney Cortex, Cells, Cultured (PMID 26808022)
- Acetylcysteine inhibits the reaction [[Cadmium Chloride results in increased abundance of Cadmium] which results in increased mitochondrial depolarization], in PC12 Cells, Mitochondria (PMID 34767868)
- Acetylcysteine inhibits the reaction [Risperidone results in increased mitochondrial depolarization], in Hepatocytes (PMID 27387968)
- Acetylcysteine inhibits the reaction [15-deoxyprostaglandin J2 results in increased mitochondrial fusion], in Kidney Tubules, Proximal, Cells, Cultured (PMID 20307494)
- Acetylcysteine affects the reaction [Glyphosate results in decreased mitochondrion organization], in Hepatocytes, Mitochondria (PMID 33797725)
- Acetylcysteine inhibits the reaction [15-deoxyprostaglandin J2 affects mitochondrion organization], in Kidney Tubules, Proximal, Cells, Cultured (PMID 20307494)
- Acetylcysteine inhibits the reaction [bisphenol A results in decreased mitochondrion organization], in Kidney, Mitochondria (PMID 30641872)
- Acetylcysteine inhibits the reaction [bisphenol A results in decreased mitochondrion organization], in Liver, Mitochondria (PMID 30641872)
- Acetylcysteine inhibits the reaction [Cadmium Chloride results in decreased mitochondrion organization], in Cerebellum, Neurons, Cells, Cultured (PMID 29100878)
- Acetylcysteine inhibits the reaction [[Artesunate affects mitotic cell cycle process] which results in decreased mitotic S phase], in Liver, Cells, Cultured (PMID 32633561)
- Acetylcysteine inhibits the reaction [Hydrogen Peroxide results in decreased NADH dehydrogenase (ubiquinone) activity], in PC12 Cells, Mitochondria (PMID 30104959)
- Acetylcysteine inhibits the reaction [Monocrotophos results in decreased NADH dehydrogenase (ubiquinone) activity], in Liver, Mitochondria (PMID 35403558)
- Acetylcysteine inhibits the reaction [Hydrogen Peroxide affects NAD metabolic process], in PC12 Cells, Mitochondria (PMID 30104959)
- Acetylcysteine inhibits the reaction [Acetaminophen results in increased necrotic cell death], in Liver (PMID 33882750)
- Acetylcysteine inhibits the reaction [Glyphosate results in increased necrotic cell death], in Hepatocytes (PMID 33797725)
- Acetylcysteine inhibits the reaction [Risperidone results in increased negative regulation of cell growth], in Hepatocytes (PMID 27387968)
- Acetylcysteine inhibits the reaction [Diquat results in increased negative regulation of cell population proliferation], in PC12 Cells (PMID 29484840)
- Acetylcysteine inhibits the reaction [Hydrogen Peroxide results in increased negative regulation of cell population proliferation], in Oligodendroglia, Cells, Cultured (PMID 15228596)
- Acetylcysteine inhibits the reaction [Hydrogen Peroxide results in increased negative regulation of cell population proliferation], in Oligodendrocyte Precursor Cells, Cells, Cultured (PMID 15228596)
- [Acetylcysteine results in decreased abundance of Reactive Oxygen Species] inhibits the reaction [Nifedipine results in increased negative regulation of cell population proliferation], in Kidney, Epithelial Cells, Cell Line (PMID 32522578)
- [Acetylcysteine co-treated with Atorvastatin] inhibits the reaction [sodium arsenite results in increased negative regulation of cell volume], in Erythrocytes (PMID 20946910)
- Acetylcysteine inhibits the reaction [Fenitrothion results in increased negative regulation of eating behavior] (PMID 30639957, 31173782)
- Acetylcysteine inhibits the reaction [Diethylhexyl Phthalate results in increased negative regulation of estradiol secretion], in Ovary, Granulosa Cells, Cells, Cultured (PMID 31160972)
- Acetylcysteine inhibits the reaction [Dichlorvos results in increased negative regulation of glutathione peroxidase activity], in Liver, Subcellular Fractions (PMID 29143438)
- Acetylcysteine inhibits the reaction [Fenitrothion results in increased negative regulation of glutathione peroxidase activity], in Brain (PMID 30639957)
- Acetylcysteine inhibits the reaction [Fenitrothion results in increased negative regulation of glutathione peroxidase activity], in Liver (PMID 30639957)
- Acetylcysteine inhibits the reaction [Fenitrothion results in increased negative regulation of glutathione peroxidase activity], in Kidney (PMID 30639957)
- Acetylcysteine inhibits the reaction [Fenitrothion results in increased negative regulation of immunoglobulin production], in Serum (PMID 31173782)
- Acetylcysteine inhibits the reaction [Ceruletide results in increased negative regulation of mitochondrial membrane potential], in Pancreas, Cell Line, Tumor (PMID 38462915)
- [Acetylcysteine results in decreased abundance of Reactive Oxygen Species] inhibits the reaction [Palmitic Acid results in increased negative regulation of mitochondrial membrane potential], in Myocytes, Cardiac, Cell Line, Mitochondria (PMID 35235096)
- Acetylcysteine inhibits the reaction [[Aflatoxin B1 co-treated with fumonisin B1] results in increased negative regulation of mitotic cell cycle], in Liver, Cell Line, Transformed (PMID 28181396)
- Acetylcysteine inhibits the reaction [Aflatoxin B1 results in increased negative regulation of mitotic cell cycle], in Liver, Cell Line, Transformed (PMID 28181396)
- Acetylcysteine inhibits the reaction [fumonisin B1 results in increased negative regulation of mitotic cell cycle], in Liver, Cell Line, Transformed (PMID 28181396)
- Acetylcysteine inhibits the reaction [Fenitrothion results in increased negative regulation of multicellular organism growth], in Body Regions (PMID 30639957)
- Acetylcysteine inhibits the reaction [Hydrogen Peroxide results in increased negative regulation of phosphoprotein phosphatase activity], in PC12 Cells (PMID 19038359)
- Acetylcysteine inhibits the reaction [Diethylhexyl Phthalate results in increased negative regulation of progesterone secretion], in Ovary, Granulosa Cells, Cells, Cultured (PMID 31160972)
- Acetylcysteine inhibits the reaction [Dichlorvos results in increased negative regulation of superoxide dismutase activity], in Liver, Subcellular Fractions (PMID 29143438)
- Acetylcysteine inhibits the reaction [Fenitrothion results in increased negative regulation of superoxide dismutase activity], in Serum (PMID 31173782)
- Acetylcysteine inhibits the reaction [Fenitrothion results in increased negative regulation of superoxide dismutase activity], in Brain (PMID 30639957)
- Acetylcysteine inhibits the reaction [Fenitrothion results in increased negative regulation of superoxide dismutase activity], in Kidney (PMID 30639957)
- Acetylcysteine inhibits the reaction [Particulate Matter results in increased negative regulation of superoxide dismutase activity], in Lung, Alveolar Epithelial Cells, Cell Line (PMID 38777097)
- Acetylcysteine inhibits the reaction [2-amino-1-methyl-6-phenylimidazo(4,5-b)pyridine results in decreased neuron projection extension], in Dopaminergic Neurons (PMID 24718704)
- Acetylcysteine results in decreased neutrophil extravasation, in Muscle, Striated (PMID 20309660)
- Acetylcysteine inhibits the reaction [Tetradecanoylphorbol Acetate results in increased nitrate metabolic process], in Lung, Microphysiological Systems (PMID 17071120)
- Acetylcysteine inhibits the reaction [cobaltous chloride results in increased nitric oxide biosynthetic process], in PC12 Cells (PMID 23624824)
- Acetylcysteine inhibits the reaction [cupric chloride results in increased nitric oxide biosynthetic process], in Microglia, Cell Line, Transformed (PMID 24530511)
- Acetylcysteine inhibits the reaction [Cyclosporine results in increased nitric oxide biosynthetic process], in Liver (PMID 17461432)
- Acetylcysteine inhibits the reaction [cypermethrin results in increased nitric oxide biosynthetic process], in Serum (PMID 23900960)
- Acetylcysteine inhibits the reaction [[bisphenol A affects nitric oxide metabolic process] which results in increased abundance of Nitric Oxide], in Kidney (PMID 30641872)
- Acetylcysteine inhibits the reaction [[bisphenol A affects nitric oxide metabolic process] which results in increased abundance of Nitric Oxide], in Liver (PMID 30641872)
- Acetylcysteine inhibits the reaction [[Chlorpyrifos affects nitric oxide metabolic process] which results in increased abundance of Nitric Oxide], in Serum (PMID 34425170)
- Acetylcysteine inhibits the reaction [[chlorpyrifos-methyl affects nitric oxide metabolic process] which results in increased abundance of Nitric Oxide], in Serum (PMID 34425170)
- Acetylcysteine inhibits the reaction [[lipopolysaccharide, E coli O55-B5 affects nitric oxide metabolic process] which results in increased abundance of Nitric Oxide], in Brain, Neuroglia, Cell Line, Transformed (PMID 30529211)
- Acetylcysteine results in decreased positive regulation of aldosterone secretion, in Serum (PMID 23183129)
- Acetylcysteine inhibits the reaction [Arsenic Trioxide results in increased positive regulation of apoptosome assembly], in Hepatocytes, Cells, Cultured (PMID 24634002)
- Acetylcysteine inhibits the reaction [Arsenic Trioxide results in increased positive regulation of apoptotic DNA fragmentation], in Hepatocytes, Cells, Cultured (PMID 24634002)
- Acetylcysteine inhibits the reaction [cobaltous chloride results in increased positive regulation of apoptotic DNA fragmentation], in Retina, Pericytes, Cell Line (PMID 21804221)
- Acetylcysteine inhibits the reaction [Hydrogen Peroxide results in increased positive regulation of apoptotic DNA fragmentation], in Oligodendrocyte Precursor Cells, Cells, Cultured (PMID 15228596)
- Acetylcysteine inhibits the reaction [Hydrogen Peroxide results in increased positive regulation of apoptotic DNA fragmentation], in Oligodendroglia, Cells, Cultured (PMID 15228596)
- Acetylcysteine inhibits the reaction [Diethylhexyl Phthalate results in increased positive regulation of apoptotic process], in Ovary, Granulosa Cells, Cells, Cultured (PMID 31160972)
- Acetylcysteine inhibits the reaction [Doxorubicin results in increased positive regulation of apoptotic process], in Myoblasts, Cardiac, Cell Line (PMID 29087013)
- Acetylcysteine inhibits the reaction [manganese chloride results in increased positive regulation of apoptotic process], in Hair Cells, Auditory (PMID 28778520)
- Acetylcysteine inhibits the reaction [nonylphenol results in increased positive regulation of apoptotic process], in Testis (PMID 27832966)
- Acetylcysteine inhibits the reaction [Paraquat results in increased positive regulation of apoptotic process], in Cells (PMID 25947082)
- Acetylcysteine inhibits the reaction [sodium arsenite results in increased positive regulation of apoptotic process], in Pituitary Gland, Anterior, Cells, Cultured (PMID 27151894)
- Acetylcysteine inhibits the reaction [tetrachlorobenzoquinone results in increased positive regulation of apoptotic process], in PC12 Cells (PMID 27484784, 28823167)
- Acetylcysteine inhibits the reaction [tributyltin results in increased positive regulation of apoptotic process], in Cerebral Cortex (PMID 26079211)
- Acetylcysteine inhibits the reaction [triptolide results in increased positive regulation of apoptotic process], in Myoblasts, Cardiac, Cell Line (PMID 25169008)
- Acetylcysteine results in decreased positive regulation of apoptotic process, in Ovary, Granulosa Cells, Cells, Cultured (PMID 7828537)
- Acetylcysteine inhibits the reaction [tributyltin results in decreased positive regulation of autophagy], in Cerebral Cortex (PMID 26079211)
- Acetylcysteine inhibits the reaction [3-chloro-4-hydroxyaniline results in increased positive regulation of cell death], in Kidney Cortex, Cells, Cultured (PMID 25446496)
- Acetylcysteine inhibits the reaction [Acrylamide results in increased positive regulation of cell death], in PC12 Cells (PMID 29426002)
- Acetylcysteine inhibits the reaction [Copper results in increased positive regulation of cell death], in Insulin-Secreting Cells, Cell Line, Tumor (PMID 23793354)
- Acetylcysteine inhibits the reaction [Dichlorvos results in increased positive regulation of cell death], in Liver, Hepatocytes, Cells, Cultured (PMID 29143438)
- Acetylcysteine inhibits the reaction [Estradiol results in increased positive regulation of cell death], in Spermatogonia, Spermatocytes, Spermatids, Cells, Cultured (PMID 15545282)
- Acetylcysteine inhibits the reaction [[Hydrogen Peroxide co-treated with Enzymes and Coenzymes] promotes the reaction [Flutamide results in increased positive regulation of cell death]], in Hepatocytes, Cells, Cultured (PMID 25371773)
- Acetylcysteine inhibits the reaction [Hydrogen Peroxide results in increased positive regulation of cell death], in PC12 Cells (PMID 19038359)
- Acetylcysteine inhibits the reaction [Oxygen deficiency results in increased positive regulation of cell death], in PC12 Cells (PMID 28751209)
- Acetylcysteine inhibits the reaction [Vitamin K 3 results in increased positive regulation of cell death], in Insulin-Secreting Cells, Cell Line, Tumor (PMID 27558805)
- Acetylcysteine inhibits the reaction [Propofol results in decreased positive regulation of cell migration], in Neuroglia, Cell Line, Tumor (PMID 28663055)
- Acetylcysteine inhibits the reaction [Propofol results in decreased positive regulation of cell population proliferation], in Neuroglia, Cell Line, Tumor (PMID 28663055)
- Acetylcysteine inhibits the reaction [N-(1,3-dimethylbutyl)-N'-phenyl-p-phenylenediamine quinone results in increased positive regulation of cellular senescence], in Embryo, Mammalian, Myocytes, Cardiac, Cell Line (PMID 38604309)
- Acetylcysteine inhibits the reaction [Norepinephrine results in increased positive regulation of DNA biosynthetic process], in Aorta, Tunica Media (PMID 14656924)
- Acetylcysteine inhibits the reaction [Norepinephrine results in increased positive regulation of DNA biosynthetic process], in Aorta, Adventitia (PMID 14656924)
- [Acetylcysteine co-treated with Atorvastatin] inhibits the reaction [sodium arsenite results in increased positive regulation of erythrocyte clearance], in Erythrocytes (PMID 20946910)
- Acetylcysteine inhibits the reaction [sodium arsenite results in increased positive regulation of erythrocyte clearance], in Erythrocytes (PMID 20946910)
- [Acetylcysteine co-treated with Atorvastatin] inhibits the reaction [sodium arsenite results in increased positive regulation of Fas signaling pathway], in Erythrocytes (PMID 20946910)
- Acetylcysteine results in increased positive regulation of glomerular filtration, in Kidney (PMID 23183129)
- Acetylcysteine inhibits the reaction [[Oxygen deficiency co-treated with Blood Glucose deficiency] results in increased positive regulation of glutamate secretion], in Hippocampus (PMID 29045497)
- Acetylcysteine inhibits the reaction [[Oxygen deficiency co-treated with Blood Glucose deficiency] results in increased positive regulation of glutamate secretion], in Frontal Lobe (PMID 29045497)
- Acetylcysteine inhibits the reaction [Propofol results in decreased positive regulation of glutamate secretion], in Neuroglia, Cell Line, Tumor (PMID 28663055)
- Acetylcysteine inhibits the reaction [tributyltin results in increased positive regulation of glutathione peroxidase activity], in Cerebral Cortex (PMID 26079211)
- Acetylcysteine inhibits the reaction [Fenitrothion results in increased positive regulation of hippocampal neuron apoptotic process], in CA1 Region, Hippocampal (PMID 31173782)
- Acetylcysteine inhibits the reaction [ALB protein modified form results in increased positive regulation of histone H3-K27 acetylation], in Mesangial Cells, Cells, Cultured (PMID 27997345)
- Acetylcysteine inhibits the reaction [Ethanol results in increased positive regulation of histone H3-K9 acetylation], in Hepatocytes, Cells, Cultured (PMID 20705415)
- Acetylcysteine inhibits the reaction [Estradiol results in increased positive regulation of hydrogen peroxide biosynthetic process], in Spermatogonia, Spermatocytes, Spermatids, Cells, Cultured (PMID 15545282)
- Acetylcysteine inhibits the reaction [[Diethylnitrosamine co-treated with 2-Acetylaminofluorene] results in increased positive regulation of I-kappaB phosphorylation], in Liver (PMID 18404532)
- Acetylcysteine inhibits the reaction [Tetradecanoylphorbol Acetate results in increased positive regulation of inflammatory response], in Lung, Microphysiological Systems (PMID 17071120)
- Acetylcysteine inhibits the reaction [tributyltin results in increased positive regulation of insulin secretion involved in cellular response to glucose stimulus], in Insulin-Secreting Cells, Cell Line (PMID 28180948)
- Acetylcysteine inhibits the reaction [Particulate Matter results in increased positive regulation of lipid catabolic process], in Lung, Alveolar Epithelial Cells, Cell Line (PMID 38777097)
- Acetylcysteine inhibits the reaction [Dichlorvos results in increased positive regulation of lysosomal membrane permeability], in Liver, Hepatocytes, Cells, Cultured (PMID 29143438)
- Acetylcysteine results in decreased positive regulation of macrophage chemotaxis, in Kidney (PMID 23183129)
- Acetylcysteine inhibits the reaction [Dichlorvos results in increased positive regulation of mitochondrial depolarization], in Liver, Hepatocytes, Cells, Cultured (PMID 29143438)
- Acetylcysteine inhibits the reaction [Diethylhexyl Phthalate results in increased positive regulation of mitochondrial depolarization], in Ovary, Granulosa Cells, Cells, Cultured (PMID 31160972)
- Acetylcysteine inhibits the reaction [Estradiol results in increased positive regulation of mitochondrial membrane potential], in Spermatogonia, Spermatocytes, Spermatids, Cells, Cultured (PMID 15545282)
- Acetylcysteine inhibits the reaction [[Hydrogen Peroxide co-treated with Enzymes and Coenzymes] promotes the reaction [Flutamide results in decreased positive regulation of mitochondrial membrane potential]], in Hepatocytes, Cells, Cultured (PMID 25371773)
- Acetylcysteine inhibits the reaction [tributyltin results in decreased positive regulation of multicellular organism growth] (PMID 26079211)
- Acetylcysteine inhibits the reaction [tetrachlorobenzoquinone results in increased positive regulation of neuron death], in PC12 Cells (PMID 28823167)
- Acetylcysteine inhibits the reaction [[Diethylnitrosamine co-treated with 2-Acetylaminofluorene] results in increased positive regulation of NF-kappaB transcription factor activity], in Liver (PMID 18404532)
- Acetylcysteine inhibits the reaction [sodium arsenite affects positive regulation of NF-kappaB transcription factor activity], in Mesencephalon, Cell Line (PMID 15849723)
- Acetylcysteine inhibits the reaction [[Diethylnitrosamine co-treated with 2-Acetylaminofluorene] results in increased positive regulation of NIK/NF-kappaB signaling], in Liver (PMID 18404532)
- Acetylcysteine inhibits the reaction [[[Diethylnitrosamine co-treated with 2-Acetylaminofluorene] results in increased positive regulation of NIK/NF-kappaB signaling] which affects the localization of RELA protein], in Liver (PMID 18404532)
- Acetylcysteine inhibits the reaction [Estradiol results in increased positive regulation of nitric oxide biosynthetic process], in Spermatogonia, Spermatocytes, Spermatids, Cells, Cultured (PMID 15545282)
- Acetylcysteine inhibits the reaction [Particulate Matter results in increased positive regulation of nitric oxide biosynthetic process], in Lung, Alveolar Epithelial Cells, Cell Line (PMID 38777097)
- Acetylcysteine inhibits the reaction [Tetradecanoylphorbol Acetate results in increased positive regulation of nitric oxide biosynthetic process], in Lung, Microphysiological Systems (PMID 17071120)
- Acetylcysteine inhibits the reaction [Dimethoate results in decreased positive regulation of organ growth], in Testis (PMID 26769589)
- Acetylcysteine inhibits the reaction [cyanoginosin LR results in increased positive regulation of p38MAPK cascade], in PC12 Cells (PMID 24142891)
- Acetylcysteine inhibits the reaction [Hydrogen Peroxide results in increased positive regulation of p38MAPK cascade], in PC12 Cells (PMID 19038359)
- Acetylcysteine inhibits the reaction [Hydrogen Peroxide results in increased positive regulation of p38MAPK cascade], in Oligodendroglia, Cells, Cultured (PMID 15228596)
- Acetylcysteine inhibits the reaction [Hydrogen Peroxide results in increased positive regulation of p38MAPK cascade], in Oligodendrocyte Precursor Cells, Cells, Cultured (PMID 15228596)
- [Acetylcysteine co-treated with Atorvastatin] inhibits the reaction [sodium arsenite results in decreased positive regulation of phospholipid scramblase activity], in Erythrocytes (PMID 20946910)
- [Acetylcysteine co-treated with Atorvastatin] inhibits the reaction [sodium arsenite results in decreased positive regulation of phospholipid translocation], in Erythrocytes (PMID 20946910)
- Acetylcysteine inhibits the reaction [tributyltin results in increased positive regulation of protein kinase C activity], in Insulin-Secreting Cells, Cell Line (PMID 28180948)
- Acetylcysteine inhibits the reaction [cadmium acetate results in increased positive regulation of pyroptosis], in Kidney, Cell Line (PMID 36347317)
- [Acetylcysteine co-treated with Atorvastatin] inhibits the reaction [sodium arsenite results in increased positive regulation of reactive oxygen species biosynthetic process], in Erythrocytes (PMID 20946910)
- Acetylcysteine inhibits the reaction [3,5-dimethylaminophenol results in increased positive regulation of reactive oxygen species biosynthetic process], in Cerebral Cortex, Neurons, Cells, Cultured (PMID 30590852)
- Acetylcysteine inhibits the reaction [3,5-dimethylaniline results in increased positive regulation of reactive oxygen species biosynthetic process], in Cerebral Cortex, Neurons, Cells, Cultured (PMID 30590852)
- Acetylcysteine inhibits the reaction [Acrylamide results in increased positive regulation of reactive oxygen species biosynthetic process], in PC12 Cells (PMID 29426002)
- Acetylcysteine inhibits the reaction [arecoline 1-oxide results in increased positive regulation of reactive oxygen species biosynthetic process], in Liver, Cell Line (PMID 29964313)
- Acetylcysteine inhibits the reaction [cadmium acetate results in increased positive regulation of reactive oxygen species biosynthetic process], in Kidney, Cell Line (PMID 36347317)
- Acetylcysteine inhibits the reaction [cobaltous chloride results in increased positive regulation of reactive oxygen species biosynthetic process], in Retina, Pericytes, Cell Line (PMID 21804221)
- Acetylcysteine inhibits the reaction [cyanoginosin LR results in increased positive regulation of reactive oxygen species biosynthetic process], in PC12 Cells (PMID 24142891)
- Acetylcysteine inhibits the reaction [cypermethrin results in increased positive regulation of reactive oxygen species biosynthetic process], in Kidney, Mesangial Cells (PMID 35512476)
- Acetylcysteine inhibits the reaction [Dichlorvos results in increased positive regulation of reactive oxygen species biosynthetic process], in Liver, Hepatocytes, Cells, Cultured (PMID 29143438)
- Acetylcysteine inhibits the reaction [Diethylhexyl Phthalate results in increased positive regulation of reactive oxygen species biosynthetic process], in Ovary, Granulosa Cells, Cells, Cultured (PMID 31160972)
- Acetylcysteine inhibits the reaction [Ethanol results in increased positive regulation of reactive oxygen species biosynthetic process], in Hepatocytes, Cells, Cultured (PMID 20705415)
- Acetylcysteine inhibits the reaction [Hydrogen Peroxide results in increased positive regulation of reactive oxygen species biosynthetic process], in PC12 Cells (PMID 19038359)
- Acetylcysteine inhibits the reaction [Hydrogen Peroxide results in increased positive regulation of reactive oxygen species biosynthetic process], in Liver, Cell Line (PMID 29964313)
- Acetylcysteine inhibits the reaction [nickel sulfate results in increased positive regulation of reactive oxygen species biosynthetic process], in Heart, Myocardium, Myocytes, Cardiac, Cell Line (PMID 39515573)
- Acetylcysteine inhibits the reaction [Norepinephrine results in increased positive regulation of reactive oxygen species biosynthetic process], in Aorta, Tunica Media (PMID 14656924)
- Acetylcysteine inhibits the reaction [Norepinephrine results in increased positive regulation of reactive oxygen species biosynthetic process], in Aorta, Adventitia (PMID 14656924)
- Acetylcysteine inhibits the reaction [Oxygen deficiency results in increased positive regulation of reactive oxygen species biosynthetic process], in PC12 Cells (PMID 28751209)
- Acetylcysteine inhibits the reaction [Risperidone results in increased positive regulation of reactive oxygen species biosynthetic process], in Hepatocytes (PMID 27387968)
